Organism: Shewanella sp. (strain W3-18-1)

Sub-pathway: L-leucine from 3-methyl-2-oxobutanoate
Step 1 of 4: 2-isopropylmalate synthase, gene leuA (Sputw3181_0374), UniProt A1REY0, EC 2.3.3.13
  3-methyl-2-oxobutanoate + acetyl-CoA + H2O = (2S)-2-isopropylmalate + CoA + H(+) [RHEA:21524]
  Cofactors: Mn(2+)
  Location: Cytoplasm
  Function: Catalyzes the condensation of the acetyl group of acetyl-CoA with 3-methyl-2-oxobutanoate (2-ketoisovalerate) to form 3-carboxy-3-hydroxy-4-methylpentanoate (2-isopropylmalate).
  Evidence for the pathway: by sequence model
Step 2 of 4: 3-isopropylmalate dehydratase large subunit, gene leuC (Sputw3181_0376), UniProt A1REY2, EC 4.2.1.33
  (2R,3S)-3-isopropylmalate = (2S)-2-isopropylmalate [RHEA:32287]
  Cofactors: [4Fe-4S] cluster
  Evidence for the pathway: by sequence model
Step 2 of 4: 3-isopropylmalate dehydratase small subunit, gene leuD (Sputw3181_0377), UniProt A1REY3, EC 4.2.1.33
  (2R,3S)-3-isopropylmalate = (2S)-2-isopropylmalate [RHEA:32287]
  Function: Catalyzes the isomerization between 2-isopropylmalate and 3-isopropylmalate, via the formation of 2-isopropylmaleate.
  Evidence for the pathway: by sequence model

Pathway: L-leucine biosynthesis (amino-acid biosynthesis) in Shewanella sp. (strain W3-18-1).
